D-alpha-D-heptose (cpd23361) in ModelSEED biochemistry

formula C7H14O7, charge 0, mass 210.0; SMILES OC[C@H](O)[C@H]1O[C@H](O)[C@@H](O)[C@@H](O)[C@@H]1O; InChIKey BGWQRWREUZVRGI-QQABCQGCSA-N

Synonyms: D-glycero-alpha-D-manno-heptose

MetaCyc CPD-12339

Formed in:
- H2O [inside] + ATP [inside] + D-alpha-D-heptose [outside] => ADP [inside] + Phosphate [inside] + H+ [inside] + D-alpha-D-heptose [inside] (rxn18395, EC 3.6.3.17)